Pathway figure: Germline STAT3 gain-of-function mutations in primary immunodeficiency: Impact on the cellular and clinical phenotype
Paper: Germline STAT3 gain-of-function mutations in primary immunodeficiency: Impact on the cellular and clinical phenotype. Laura Faletti, et al. Biomed J. 2021 Aug;44(4):412-421. PMC8514798, F2
Candidate Homo sapiens genes, from OCR of the figure and alias matching: STAT3, PIAS3, SOCS3, DUT

Caption: Overview of the STAT3 signaling pathway. A cytokine (here IL-6) binds to its cognate receptor, which leads to phosphorylation of Janus Kinases (JAKs). Activated JAKs phosphorylate STAT3, which allows it to form dimers, shuttle to the nucleus and act as a transcription factor. The three main negative regulators of STAT3 activity are shown in red. SOCS3 inhibits the catalytic activity of JAKs preventing STAT3 phosphorylation, PTPs (phosphotyrosine phosphatases) dephosphorylate STAT3 dimers and PIAS3 prevents DNA binding of STAT3 dimers. In STAT3 GOF disease, the signaling cascade can be influenced at different levels leading to a variable combination of (1) increased phosphorylation or decreased dephosphorylation, (2) altered dimer formation (including heterodimers), (3) changes in nuclear translocation of the dimer, (4) altered DNA binding kinetics and motives and (5) changes in the target gene expression. The effect on non-canonical functions (6) and heterodimerization of different STAT molecules remains to be fully characterized.
